FANCC: innate immunity interactions
Curated in InnateDB. Organism: Homo sapiens.

FANCC physically associates with GSTP1 (physical association; GSTP1 DNA). coimmunoprecipitation, lymphoblast, PMID 11433346
FANCC physically associates with GSTP1 (physical association; GSTP1 DNA). coimmunoprecipitation, lymphocyte, bone marrow cell line, PMID 11433346
FANCC physically associates with Gstp1 (physical association). coimmunoprecipitation, lymphocyte, bone marrow cell line, PMID 11433346
STAT1 physically associates with FANCC (physical association). anti bait coimmunoprecipitation, B cell, B-lymphoblastoid cell line, PMID 10848598